Pathway figure: Role of ERK/mitogen-activated protein kinase in cancer
Paper: ERK/MAPK signalling pathway and tumorigenesis. Yan-Jun Guo, et al. Exp Ther Med. 2020 Mar;19(3):1997-2007. PMC7027163, Figure 5
Text mining of the figure suggests these Homo sapiens genes: HRAS, KRAS, NRAS, ARAF, BRAF, RAF1, MAP2K1, MAP2K2, MAPK3, MAPK1
